EC 1.14.13.44: 2-hydroxybiphenyl 3-monooxygenase

Reaction catalysed:
- biphenyl-2-ol + NADH + O2 + H(+) = biphenyl-2,3-diol + NAD(+) + H2O
Comments:
- Also converts 2,2'-dihydroxybiphenyl into 2,2',3-trihydroxy-biphenyl.
Class: Oxidoreductases (EC 1.-.-.-) > Acting on paired donors, with incorporation or reduction of molecular oxygen. The oxygen incorporated need not be derived from O2 (EC 1.14.-.-) > With NADH or NADPH as one donor, and incorporation of one atom of oxygen (EC 1.14.13.-)
Rhea reactions: biphenyl-2-ol + NADH + O2 + H(+) = biphenyl-2,3-diol + NAD(+) + H2O (RHEA:11996); biphenyl-2,2'-diol + NADH + O2 + H(+) = biphenyl-2,2',3-triol + NAD(+) + H2O (RHEA:63512)
